Ribosomal protein S6 kinase alpha-1 (RPS6KA1, UniProt Q15418)

Organism: Homo sapiens
EC: 2.7.11.1

Function
Serine/threonine kinase that may play a role in mediating the growth-factor and stress induced activation of the transcription factor CREB

Reactions catalysed
Bcl2-associated agonist of cell death => Bcl2-associated agonist of cell death + Phosphate

Reactions it takes part in
Ribosomal protein S6 kinase alpha-1 => Ribosomal protein S6 kinase alpha-1 + Phosphate; catalysed by Protein kinase C zeta type, Partitioning defective 6 homolog alpha, Cell division control protein 42 homolog with GTP

Regulation
Mitogen-activated protein kinase activates (+) Ribosomal protein S6 kinase alpha-1